Gluconeogenesis in Tropheryma whipplei (strain TW08/27) (Whipple's bacillus)

Class: Carbohydrate biosynthesis

Member: Triosephosphate isomerase, gene tpiA (TW470), UniProt Q83HP9, EC 5.3.1.1
  D-glyceraldehyde 3-phosphate = dihydroxyacetone phosphate [RHEA:18585]
  Location: Cytoplasm
  Evidence for the pathway: by sequence model
